(9Z-octadecenoyl)-glycerol + H2O = glycerol + (9Z)-octadecenoate + H(+)
Rhea reaction RHEA:39955

Left side:
- (9Z-octadecenoyl)-glycerol [monooleoylglycerol]: CHEBI:75937; formula C21H40O4, charge 0; SMILES *OCC(CO)O*
- H2O [water]: CHEBI:15377; formula H2O, charge 0; SMILES O
Right side:
- glycerol: CHEBI:17754; formula C3H8O3, charge 0; SMILES OCC(O)CO
- (9Z)-octadecenoate [oleate]: CHEBI:30823; formula C18H33O2, charge -1; SMILES CCCCCCCC/C=C\CCCCCCCC(=O)[O-]
- H(+) [hydron]: CHEBI:15378; formula H, charge 1; SMILES [H+]
Reaction SMILES (left to right): *OCC(CO)O*.[H]O[H]>>OCC(O)CO.CCCCCCCC/C=C\CCCCCCCC(=O)[O-].[H+]
Status: approved, chemically balanced.
General form of 2 reaction(s):
- 1-(9Z-octadecenoyl)-glycerol + H2O = glycerol + (9Z)-octadecenoate + H(+) (RHEA:38487)
- 2-(9Z-octadecenoyl)-glycerol + H2O = glycerol + (9Z)-octadecenoate + H(+) (RHEA:38491)

Enzymes curated in Swiss-Prot (7 proteins, 7 organisms):
- Homo sapiens (Human): PNLIPRP2, Pancreatic lipase-related protein 2 (P54317; physiological direction left-to-right; experimental; PMID:18702514, PMID:21865348)
- Bos taurus (Bovine): PNLIPRP2, Pancreatic lipase-related protein 2 (A5PK46; physiological direction left-to-right; by similarity)
- Cavia porcellus (Guinea pig): PNLIPRP2, Pancreatic lipase-related protein 2 (P81139; physiological direction left-to-right; by similarity)
- Mus musculus (Mouse): Pnliprp2, Pancreatic lipase-related protein 2 (P17892; physiological direction left-to-right; by similarity)
- Myocastor coypus (Coypu) (Mus coypus): PNLIPRP2, Pancreatic lipase-related protein 2 (Q64424; physiological direction left-to-right; by similarity)
- Rattus norvegicus (Rat): Pnliprp2, Pancreatic lipase-related protein 2 (P54318; physiological direction left-to-right; by similarity)
- Sus scrofa (Pig): PNLIPRP2, Pancreatic lipase-related protein 2 (D7EZN2; physiological direction left-to-right; by similarity)

Literature: PMID:20554061
